Reaction: NADH (MNXM10) + 6-phospho-D-glucono-1,5-lactone (MNXM1104491) + H(+) (MNXM1) = beta-D-glucose 6-phosphate (MNXM1105856) + NAD(+) (MNXM8)
Mass and charge balanced.
Compounds:
- NADH (MNXM10; chebi:57945), C21H27N7O14P2, charge -2, SMILES NC(=O)C1=CN([C@@H]2O[C@H](COP(=O)([O-])OP(=O)([O-])OC[C@H]3O[C@@H](N4C=NC5=C4N=CN=C5N)[C@H](O)[C@@H]3O)[C@@H](O)[C@H]2O)C=CC1
- 6-phospho-D-glucono-1,5-lactone (MNXM1104491; chebi:57955), C6H9O9P, charge -2, SMILES O=C1O[C@H](COP(=O)([O-])[O-])[C@@H](O)[C@H](O)[C@H]1O
- H(+) (MNXM1; mnx:PROTON), H, charge 1, SMILES [H+]
- beta-D-glucose 6-phosphate (MNXM1105856; chebi:58247), C6H11O9P, charge -2, SMILES O=P([O-])([O-])OC[C@H]1O[C@@H](O)[C@H](O)[C@@H](O)[C@@H]1O
- NAD(+) (MNXM8; chebi:57540), C21H26N7O14P2, charge -1, SMILES NC(=O)C1=CC=C[N+]([C@@H]2O[C@H](COP(=O)([O-])OP(=O)([O-])OC[C@H]3O[C@@H](N4C=NC5=C4N=CN=C5N)[C@H](O)[C@@H]3O)[C@@H](O)[C@H]2O)=C1

The same reaction in each source database:
- KEGG: beta-D-Glucose 6-phosphate + NAD+ <=> D-Glucono-1,5-lactone 6-phosphate + NADH + H+

Names: beta-D-glucose-6-phosphate:NAD+ 1-oxidoreductase; glucose-6-phosphate dehydrogenase [NAD(P)(+)]; glucose-6-phosphate dehydrogenase (NAD(+))
EC numbers: 1.1.1.363 (glucose-6-phosphate dehydrogenase [NAD(P)(+)]); 1.1.1.388 (glucose-6-phosphate dehydrogenase (NAD(+)))
Source identifiers: KEGG R10907
MetaNetX MNXR114219
